III3Fuc-nLc4Cer (cpd21548) in ModelSEED biochemistry

formula C36H60N2O27R2, charge 0; SMILES *C(=O)N[C@@H](CO[C@@H]1O[C@H](CO)[C@@H](O[C@@H]2O[C@H](CO)[C@H](O)[C@H](O[C@@H]3O[C@H](CO)[C@@H](O[C@@H]4O[C@H](CO)[C@H](O)[C@H](O)[C@H]4O)[C@H](O[C@@H]4O[C@@H](C)[C@@H](O)[C@@H](O)[C@@H]4O)[C@H]3NC(C)=O)[C@H]2O)[C@H](O)[C@H]1O)[C@@H](*)O

Synonyms: III3-a-Fuc-nLc4Cer; LNF III cer; Lacto-N-fucopentaosyl III ceramide; SSEA-1; a neolactoside III(3)-alpha-Fuc-nLc4Cer; beta-D-Galp-(1->4)-[alpha-L-Fucp-(1->3)]-beta-D-GlcpNAc-(1->3)-beta-D-Galp-(1->4)-beta-D-Glcp-Cer

KEGG G00060; ChEBI 90379

Formed in:
- GDP-L-fucose + Lc4Cer <=> GDP + III3Fuc-nLc4Cer (rxn39589)
- GDP-beta-L-fucose + a neolactoside nLc4Cer <=> GDP + H+ + III3Fuc-nLc4Cer (rxn52610)